Fatty acid oxidation in Homo sapiens (part 5 of 8)
Subsystem of Swainston2016 - Reconstruction of human metabolic network (Recon 2.2) (BioModels MODEL1603150001), a genome-scale metabolic model of Homo sapiens. It holds 809 reactions and 87 genes.

426. myristoyl-CoA:acetylCoA C-myristoyltransferase Fatty acid elongation in mitochondria / Fatty acid metabolism EC:2.3.1.16 (r0653)
   coenzyme A(4-) + 3-oxopalmitoyl-CoA(4-) -> acetyl-CoA(4-) + myristoyl-CoA(4-)  (mitochondrion)
   Genes: (HADHB and ACAA1) or (HADHB and ACAA2)
   Evidence: PMID 10706581, 1121274, 1679347, 3194209, 6378901, 8241273

427. transport of 3-hydroxyhexadecanoylcoa from mitochondria into the cytosol (HDECAACBP)
   (S)-3-hydroxypalmitoyl-CoA(4-) [mitochondrion] <-> (S)-3-hydroxypalmitoyl-CoA(4-) [cytoplasm]
   Genes: DBI
   Evidence: PMID 11859412, 16908521, 20511713, 8001684
   Note: acyl coA binding protein is localized in cytosol, nucelus, golgi, E.R., mitochondrial inter memebrane space. In mitochondria its released when the integrity of the organelle is compromised. It has wide role in lipid metabolism, also acts as a coA transporter between different cellular compartments. can transport accumulated acyl coAs from cutosol into mitochondria for beta oxidation or into cytosol for either transport into other compartemnts or for elliciting signalling cascades.

428. fatty acid beta oxidation(C16:1-->C14:1)m (FAOXC161C141m)
   water + coenzyme A(4-) + NAD(1-) + FAD + (E)-hexadec-2-enoyl-CoA(4-) -> proton + NADH(2-) + acetyl-CoA(4-) + FADH2(2-) + 7-tetradecenoylcoa  (mitochondrion)
   Genes: HADHA and HADHB and ACADVL
   Evidence: PMID 20195903, 20490924
   Note: mitochondrial beta oxidation

429. fatty acid beta oxidation(C14:1-->C12:1)m (FAOXC141C121m)
   water + coenzyme A(4-) + NAD(1-) + FAD + 7-tetradecenoylcoa -> proton + NADH(2-) + acetyl-CoA(4-) + FADH2(2-) + 5-dodecenoylcoa  (mitochondrion)
   Genes: HADHA and HADHB and ACADVL
   Evidence: PMID 20195903, 20490924
   Note: mitochondrial beta oxidation

430. fatty acid beta oxidation(C12:1-->C10:1)m (FAOXC121C101m)
   water + coenzyme A(4-) + NAD(1-) + FAD + 5-dodecenoylcoa -> proton + NADH(2-) + acetyl-CoA(4-) + FADH2(2-) + trans-dec-3-enoyl-CoA(4-)  (mitochondrion)
   Genes: ECHS1 and HADH and ACAA2 and ACADM
   Evidence: PMID 20195903, 20490924
   Note: mitochondrial beta oxidation

431. fatty acid beta oxidation(C14:1-->C14:1OH)m (FAOXC141C141OHm)
   water + FAD + 7-tetradecenoylcoa -> FADH2(2-) + 3-hydroxy tetradecenoyl-7-coa  (mitochondrion)
   Genes: HADHA and ACADVL
   Evidence: PMID 21281499

432. transport of 3-hydroxytetradecenoyl coa from mitochondria into cytosol (C141ACBP)
   3-hydroxy tetradecenoyl-7-coa [mitochondrion] <-> 3-hydroxy tetradecenoyl-7-coa [cytoplasm]
   Genes: DBI
   Evidence: PMID 11859412, 16908521, 20511713, 8001684
   Note: acyl coA binding protein is localized in cytosol, nucelus, golgi, E.R., mitochondrial inter memebrane space. In mitochondria its released when the integrity of the organelle is compromised. It has wide role in lipid metabolism, also acts as a coA transporter between different cellular compartments. can transport accumulated acyl coAs from cutosol into mitochondria for beta oxidation or into cytosol for either transport into other compartemnts or for elliciting signalling cascades.

433. production of 3-hydroxyhexadecenoylcoA (FAOXC161C161OHm)
   water + FAD + (E)-hexadec-2-enoyl-CoA(4-) -> FADH2(2-) + 3-hydroxyhexadecenoylcoa  (mitochondrion)
   Genes: HADHA and ACADVL
   Evidence: PMID 9510849

434. transport of 3-hydroxyhexadecenoylcoa from mitochondria into the cytosol (HDECEACBP)
   3-hydroxyhexadecenoylcoa [mitochondrion] <-> 3-hydroxyhexadecenoylcoa [cytoplasm]
   Genes: DBI
   Evidence: PMID 11859412, 16908521, 20511713, 8001684
   Note: acyl coA binding protein is localized in cytosol, nucelus, golgi, E.R., mitochondrial inter memebrane space. In mitochondria its released when the integrity of the organelle is compromised. It has wide role in lipid metabolism, also acts as a coA transporter between different cellular compartments. can transport accumulated acyl coAs from cutosol into mitochondria for beta oxidation or into cytosol for either transport into other compartemnts or for elliciting signalling cascades.

435. fatty acid beta oxidation(C18-->C18OH)m (FAOXC18C18OHm)
   water + FAD + stearoyl-CoA(4-) -> FADH2(2-) + (S)-3-Hydroxyoctadecanoyl-CoA  (mitochondrion)
   Genes: HADHA and ACADVL
   Evidence: PMID 11751554

436. transport of (S)-3-Hydroxyoctadecanoyl-CoA from mitochondria into the cytosol (HOCDACBP)
   (S)-3-Hydroxyoctadecanoyl-CoA [mitochondrion] <-> (S)-3-Hydroxyoctadecanoyl-CoA [cytoplasm]
   Genes: DBI
   Evidence: PMID 11859412, 16908521, 20511713, 8001684
   Note: acyl coA binding protein is localized in cytosol, nucelus, golgi, E.R., mitochondrial inter memebrane space. In mitochondria its released when the integrity of the organelle is compromised. It has wide role in lipid metabolism, also acts as a coA transporter between different cellular compartments. can transport accumulated acyl coAs from cutosol into mitochondria for beta oxidation or into cytosol for either transport into other compartemnts or for elliciting signalling cascades.

437. fatty acid beta oxidation(C18:1-->C16:1)m (FAOXC181C161m)
   water + coenzyme A(4-) + NAD(1-) + FAD + (11E)-octadecenoyl-CoA(4-) -> proton + NADH(2-) + acetyl-CoA(4-) + FADH2(2-) + (E)-hexadec-2-enoyl-CoA(4-)  (mitochondrion)
   Genes: HADHA and HADHB and ACADVL
   Evidence: PMID 20195903, 20490924
   Note: mitochondrial beta oxidation

438. transport of Octadecenoyl-CoA into mitochondrial matrix (OCTDECCACT)
   octadecenoyl carnitine (hypothetical, position of double bond unknown) [cytoplasm] <-> octadecenoyl carnitine (hypothetical, position of double bond unknown) [mitochondrion]
   Genes: SLC25A20

439. transport of 11-octadecenoyl carnitine into the mitochondrial matrix (OCD11CRNCACT)
   11Z-Octadecenylcarnitine [cytoplasm] <-> 11Z-Octadecenylcarnitine [mitochondrion]

440. transport of isovaleryl carnitine into the extra cellular space (IVCRNe)
   isovaleryl carnitine [cytoplasm] -> isovaleryl carnitine [extracellular space]
   Note: elevated in beta kto thiolase deficiency, SCAD

441. trnasport of tetradecadienoyl carnitine into extra cellular space (TETDEC2CRNe)
   tetradecadienoyl carnitine [cytoplasm] -> tetradecadienoyl carnitine [extracellular space]
   Note: elevated in VLCAD

442. transport of tetradecenoyl carnitine into extra cellular space (TETDECE1CRNe)
   tetradecenoyl carnitine [cytoplasm] -> tetradecenoyl carnitine [extracellular space]
   Note: elevated in VLCAD

443. transport of dodecenoyl carnitine into extra cellular space (DDECE1CRNe)
   dodecenoyl carnitine [cytoplasm] -> dodecenoyl carnitine [extracellular space]
   Note: abnormal in carnitine uptake defect.

444. transport of lauroyl carnitine into extra cellular space (DDECCRNe)
   O-lauroyl-L-carnitine [cytoplasm] -> O-lauroyl-L-carnitine [extracellular space]
   Evidence: PMID 12828998, 9498103
   Note: biomarker for VLCAD is C14:1/C12 ratio in blood. Mitochondrial origin has been assumed. Abnormal concentration in multiple acyl coa dehydrogenase deficiency, carnitine uptake defect and glutaric aciduria-2.

445. trnasport of decadienoyl carnitine into the extra cellular space (DECDICRNe)
   decadienoyl carnitine [cytoplasm] -> decadienoyl carnitine [extracellular space]
   Evidence: PMID 21215187
   Note: blood levels measured for evaluating carnitine nutritional status and fatty acid and organic acid disorders

446. transport into the mitochondria (carnitine) (NRVNCCRNt)
   Nervonyl carnitine [cytoplasm] -> Nervonyl carnitine [mitochondrion]
   Genes: SLC25A20

447. carnitine transferase (NRVNCCPT2)
   coenzyme A(4-) + Nervonyl carnitine -> (R)-carnitine + (15Z)-tetracosenoyl-CoA(4-)  (mitochondrion)
   Genes: CPT2

448. transport into the mitochondria (carnitine) (LGNCCRNt)
   lignoceryl carnitine [cytoplasm] -> lignoceryl carnitine [mitochondrion]
   Genes: SLC25A20

449. transport into the mitochondria (carnitine) (LGNCCPT2)
   coenzyme A(4-) + lignoceryl carnitine -> (R)-carnitine + tetracosanoyl-CoA(4-)  (mitochondrion)
   Genes: CPT2

450. C161 transport into the mitochondria (C161CRN2t)
   trans-Hexadec-2-enoyl carnitine [cytoplasm] -> trans-Hexadec-2-enoyl carnitine [mitochondrion]
   Genes: SLC25A20

451. C161 transport into the mitochondria (C161CPT22), EC 2.3.1.21
   coenzyme A(4-) + trans-Hexadec-2-enoyl carnitine -> (R)-carnitine + (E)-hexadec-2-enoyl-CoA(4-)  (mitochondrion)
   Genes: CPT2

452. RE3151 (RE3151C)
   proton + malonyl-CoA(5-) + arachidonoyl-CoA(4-) -> carbon dioxide + coenzyme A(4-) + 3-oxo-docosa-7,10,13,16-all-cis-tetraenoyl-CoA  (cytoplasm)
   Genes: ELOVL4 or ELOVL2 or ELOVL6 or ELOVL5
   Evidence: PMID 10970790

453. RE3152 (RE3152C)
   proton + NADPH(4-) + 3-oxo-docosa-7,10,13,16-all-cis-tetraenoyl-CoA <-> NADP(3-) + 3(S)-hydroxy-docosa-7,10,13,16-all-cis-tetraenoyl-CoA  (cytoplasm)
   Evidence: PMID 10970790

454. RE3153 (RE3153C)
   3(S)-hydroxy-docosa-7,10,13,16-all-cis-tetraenoyl-CoA <-> water + 2E,7Z,10Z,13Z,16Z-docosapentaenoyl-CoA  (cytoplasm)
   Evidence: PMID 10970790

455. RE3104 (RE3104C)
   proton + NADPH(4-) + trans-2-cis,cis,cis-8,11,14-eicosatetraenoyl-CoA <-> NADP(3-) + all-cis-icosa-8,11,14-trienoyl-CoA  (cytoplasm)
   Evidence: PMID 10970790

456. RE3165 (RE3165C)
   proton + malonyl-CoA(5-) + all-cis-icosa-8,11,14-trienoyl-CoA -> carbon dioxide + coenzyme A(4-) + 3-oxo-docosa-cis,cis,cis-10,13,16-trienoyl-CoA  (cytoplasm)
   Genes: ELOVL4 or ELOVL2 or ELOVL6 or ELOVL5
   Evidence: PMID 10970790

457. RE3166 (RE3166C)
   proton + NADPH(4-) + 3-oxo-docosa-cis,cis,cis-10,13,16-trienoyl-CoA <-> NADP(3-) + 3(S)-hydroxy-10,13,16-all-cis-docosatrienoyl-CoA  (cytoplasm)
   Evidence: PMID 10970790

458. RE3167 (RE3167C)
   3(S)-hydroxy-10,13,16-all-cis-docosatrienoyl-CoA <-> water + trans,cis,cis,cis-2,10,13,16-docosatetraenoyl-CoA  (cytoplasm)
   Evidence: PMID 10970790

459. RE3168 (RE3168C)
   proton + NADPH(4-) + trans,cis,cis,cis-2,10,13,16-docosatetraenoyl-CoA <-> NADP(3-) + cis,cis,cis-10,13,16-docosatrienoyl-CoA  (cytoplasm)
   Evidence: PMID 10970790

460. RE3106 (RE3106C)
   proton + NADPH(4-) + eicosa-2E,8Z,11Z,14Z,17Z-pentaenoyl-CoA <-> NADP(3-) + (8Z,11Z,14Z,17Z)-icosatetraenoyl-CoA(4-)  (cytoplasm)
   Evidence: PMID 10970790

461. RE3170 (RE3170C)
   proton + malonyl-CoA(5-) + (8Z,11Z,14Z,17Z)-icosatetraenoyl-CoA(4-) -> carbon dioxide + coenzyme A(4-) + 3-oxo-docosa-10,13,16,19-all-cis-tetraenoyl-CoA  (cytoplasm)
   Genes: ELOVL4 or ELOVL2 or ELOVL6 or ELOVL5
   Evidence: PMID 10970790

462. RE3171 (RE3171C)
   proton + NADPH(4-) + 3-oxo-docosa-10,13,16,19-all-cis-tetraenoyl-CoA <-> NADP(3-) + 3(S)-hydroxy-docosa-10,13,16,19-all-cis-tetraenoyl-CoA  (cytoplasm)
   Evidence: PMID 10970790

463. RE3172 (RE3172C)
   3(S)-hydroxy-docosa-10,13,16,19-all-cis-tetraenoyl-CoA <-> water + trans,cis,cis,cis,cis-2,10,13,16,19-docosapentaenoyl-CoA  (cytoplasm)
   Evidence: PMID 10970790

464. RE3169 (RE3169C)
   proton + NADPH(4-) + trans,cis,cis,cis,cis-2,10,13,16,19-docosapentaenoyl-CoA <-> NADP(3-) + all-cis-10,13,16,19-docosatetraenoyl-CoA  (cytoplasm)
   Evidence: PMID 10970790

465. RE3174 (RE3174C)
   proton + malonyl-CoA(5-) + all-cis-10,13,16,19-docosatetraenoyl-CoA -> carbon dioxide + coenzyme A(4-) + 3-oxo-tetracosa-12,15,18,21-all-cis-tetraenoyl-CoA  (cytoplasm)
   Genes: ELOVL4 or ELOVL2 or ELOVL6 or ELOVL5
   Evidence: PMID 10970790

466. RE3175 (RE3175C)
   proton + NADPH(4-) + 3-oxo-tetracosa-12,15,18,21-all-cis-tetraenoyl-CoA <-> NADP(3-) + 3(S)-hydroxy-tetracosa-12,15,18,21-all-cis-tetraenoyl-CoA  (cytoplasm)
   Evidence: PMID 10970790

467. RE3154 (RE3154C)
   proton + NADPH(4-) + 3-oxo-tetracosa-9,12,15,18-all-cis-tetraenoyl-CoA <-> NADP(3-) + 3(S)-hydroxy-tetracosa-12,15,18,21-all-cis-tetraenoyl-CoA  (cytoplasm)
   Evidence: PMID 10970790

468. RE3155 (RE3155C)
   3(S)-hydroxy-tetracosa-12,15,18,21-all-cis-tetraenoyl-CoA <-> water + 2-trans-9,12,15,18-all-cis-tetracosapentaenoyl-CoA  (cytoplasm)
   Evidence: PMID 10970790

469. RE3150 (RE3150C)
   proton + NADPH(4-) + 2-trans-9,12,15,18-all-cis-tetracosapentaenoyl-CoA <-> NADP(3-) + tetracosa-9,12,15,18-all-cis-tetraenoyl-CoA  (cytoplasm)
   Evidence: PMID 10970790

470. RE3112 (RE3112C)
   proton + NADPH(4-) + 3-keto-eicosa-8,11,14,17-all-cis-tetraenoyl-CoA <-> NADP(3-) + 3(S)-hydroxy-all-cis-8,11,14,17-eicosatetraenoyl-CoA  (cytoplasm)
   Evidence: PMID 10970790

471. RE3113 (RE3113C)
   3(S)-hydroxy-all-cis-8,11,14,17-eicosatetraenoyl-CoA <-> water + eicosa-2E,8Z,11Z,14Z,17Z-pentaenoyl-CoA  (cytoplasm)
   Evidence: PMID 10970790

472. RE3119 (RE3119C)
   proton + NADPH(4-) + 2-trans-7,10,13,16,19-all-cis-docosahexaenoyl-CoA <-> NADP(3-) + (7Z,10Z,13Z,16Z,19Z)-docosapentaenoyl-CoA(4-)  (cytoplasm)
   Evidence: PMID 10970790

473. RE3124 (RE3124C)
   proton + malonyl-CoA(5-) + (7Z,10Z,13Z,16Z,19Z)-docosapentaenoyl-CoA(4-) -> carbon dioxide + coenzyme A(4-) + 3-oxo-all-cis-6,9,12,15,18-tetracosapentaenoyl-CoA  (cytoplasm)
   Genes: ELOVL4 or ELOVL2 or ELOVL6 or ELOVL5
   Evidence: PMID 10970790

474. RE3125 (RE3125C)
   proton + NADPH(4-) + 3-oxo-all-cis-6,9,12,15,18-tetracosapentaenoyl-CoA <-> NADP(3-) + 3(S)-hydroxy-tetracosa-9,12,15,18,21-all-cis-pentaenoyl-CoA  (cytoplasm)
   Evidence: PMID 10970790

475. RE3126 (RE3126C)
   3(S)-hydroxy-tetracosa-9,12,15,18,21-all-cis-pentaenoyl-CoA <-> water + 2-trans-9,12,15,18,21-all-cis-tetracosahexaenoyl-CoA  (cytoplasm)
   Evidence: PMID 10970790

476. RE3123 (RE3123C)
   proton + NADPH(4-) + 2-trans-9,12,15,18,21-all-cis-tetracosahexaenoyl-CoA <-> NADP(3-) + tetracosa-9,12,15,18,21-all-cis-pentaenoyl-CoA  (cytoplasm)
   Evidence: PMID 10970790

477. RE3121 (RE3121C)
   proton + NADPH(4-) + 3-oxo-docosa-7,10,13,16,19-all-cis-pentaenoyl-CoA <-> NADP(3-) + 3(S)-hydroxy-docosa-7,10,13,16,19-all-cis-pentaenoyl-CoA  (cytoplasm)
   Evidence: PMID 10970790

478. RE3122 (RE3122C)
   3(S)-hydroxy-docosa-7,10,13,16,19-all-cis-pentaenoyl-CoA <-> water + 2-trans-7,10,13,16,19-all-cis-docosahexaenoyl-CoA  (cytoplasm)
   Evidence: PMID 10970790

479. RE3147 (RE3147C)
   proton + NADPH(4-) + docosahexaenoyl-CoA(4-) <-> NADP(3-) + Adrenoyl-CoA  (cytoplasm)
   Evidence: PMID 10970790

480. RE3148 (RE3148C)
   proton + malonyl-CoA(5-) + Adrenoyl-CoA -> carbon dioxide + coenzyme A(4-) + 3-oxo-all-cis-6,9,12,15,18-tetracosapentaenoyl-CoA  (cytoplasm)
   Genes: ELOVL4 or ELOVL2 or ELOVL6 or ELOVL5
   Evidence: PMID 10970790

481. RE3162 (RE3162C)
   proton + NADPH(4-) + 3-oxoeicosa-cis,cis-11,14-dienoyl-CoA <-> NADP(3-) + (3S)-hydroxy-eicosa-cis,cis-11,14-dienoyl-CoA  (cytoplasm)
   Evidence: PMID 10970790

482. RE3163 (RE3163C)
   (3S)-hydroxy-eicosa-cis,cis-11,14-dienoyl-CoA <-> water + trans,cis,cis-2,11,14-eicosatrienoyl-CoA  (cytoplasm)
   Evidence: PMID 10970790

483. RE3164 (RE3164C)
   proton + NADPH(4-) + trans,cis,cis-2,11,14-eicosatrienoyl-CoA <-> NADP(3-) + cis,cis-11,14-eicosadienoyl-CoA  (cytoplasm)
   Evidence: PMID 10970790

484. RE3173 (RE3173C)
   proton + NADPH(4-) + trans,cis,cis,cis,cis-2,12,15,18,21-tetracosapentaenoyl-CoA <-> NADP(3-) + all-cis-12,15,18,21-tetracosatetraenoyl-CoA  (cytoplasm)
   Evidence: PMID 10970790

485. RE3176 (RE3176C)
   3(S)-hydroxy-tetracosa-12,15,18,21-all-cis-tetraenoyl-CoA <-> water + trans,cis,cis,cis,cis-2,12,15,18,21-tetracosapentaenoyl-CoA  (cytoplasm)
   Evidence: PMID 10970790

486. fatty-acid--CoA ligase (butanoate, n-C4:0), mitochondrial (FACOAL40im), EC 6.2.1.2
   coenzyme A(4-) + ATP(4-) + butyrate -> AMP(2-) + diphosphate(3-) + butyryl-CoA(4-)  (mitochondrion)
   Genes: ACSM1
   Evidence: PMID 11470804, 3297476
   Note: JLR changed EC from 6.2.1.3 (long chain fatty-acyl CoA ligase) to 6.2.1.2 (butyrate-CoA ligase) - NCD

487. Malonyl-CoA-ACP transacylase, mitochondrial (MCOATAm), EC 2.3.1.39
   malonyl-CoA(5-) + acyl-carrier protein + proton <-> coenzyme A(4-) + carboxyacetyl-[acyl-carrier protein]  (mitochondrion)
   Genes: MCAT
   Evidence: PMID 12882974

488. carnitine transferase (TETPENT6CPT2)
   coenzyme A(4-) + tetracosapentaenoyl carnitine -> (R)-carnitine + (6Z,9Z,12Z,15Z,18Z)-tetracosapentaenoyl-CoA(4-)  (mitochondrion)
   Genes: CPT2

489. Octanoyl-CoA:L-carnitine O-octanoyltransferase EC:2.3.1.137 (r0636)
   coenzyme A(4-) + O-octanoyl-L-carnitine -> (R)-carnitine + octanoyl-CoA(4-)  (mitochondrion)
   Evidence: PMID 1735445, 1988962, 2355017, 6361812, 7892212

490. fatty acid beta oxidation(C9br-->C7br)m (FAOXC9BRC7BRm)
   water + coenzyme A(4-) + NAD(1-) + FAD + 4,8 dimethylnonanoyl-CoA -> proton + NADH(2-) + acetyl-CoA(4-) + FADH2(2-) + 2,6-dimethylheptanoyl-CoA(4-)  (mitochondrion)
   Evidence: PMID 11591435, 9469587, 9714723
   Note: First cycle of mitochondrial beta oxidation. The mitochondrial acylcoA dehydrogenases cannot act on branched chain fatty acids so no GPR association could be found for this reaction. Recon 1 mentions ACADM gene with this reaction. In Recon 1, the neutral formula for dmnoncoa should be corrected to C32H56N7O17P3S (HMDB11604) and charged formula to C32H52N7O17P3S with -4 as the charge. Therefore the reaction appears unbalanced here.

491. RE3120 (RE3120C)
   proton + malonyl-CoA(5-) + (5Z,8Z,11Z,14Z,17Z)-icosapentaenoyl-CoA(4-) -> carbon dioxide + coenzyme A(4-) + 3-oxo-docosa-7,10,13,16,19-all-cis-pentaenoyl-CoA  (cytoplasm)
   Genes: ELOVL4 or ELOVL2 or ELOVL6 or ELOVL5
   Evidence: PMID 10970790

492. RE3110 (RE3110C)
   proton + malonyl-CoA(5-) + (6Z,9Z,12Z,15Z)-octadecatetraenoyl-CoA(4-) -> carbon dioxide + coenzyme A(4-) + 3-keto-eicosa-8,11,14,17-all-cis-tetraenoyl-CoA  (cytoplasm)
   Genes: ELOVL4 or ELOVL2 or ELOVL6 or ELOVL5
   Evidence: PMID 10970790

493. RE3103 (RE3103C)
   proton + malonyl-CoA(5-) + gamma-linolenoyl-CoA(4-) -> carbon dioxide + coenzyme A(4-) + 3-oxo-dihomo-gama-linolenoyl-CoA  (cytoplasm)
   Genes: ELOVL4 or ELOVL2 or ELOVL6 or ELOVL5
   Evidence: PMID 10970790

494. RE3161 (RE3161C)
   proton + malonyl-CoA(5-) + linoleoyl-CoA -> carbon dioxide + coenzyme A(4-) + 3-oxoeicosa-cis,cis-11,14-dienoyl-CoA  (cytoplasm)
   Genes: ELOVL4 or ELOVL2 or ELOVL6 or ELOVL5
   Evidence: PMID 10970790

495. fatty-acyl-ACP hydrolase (FA120ACPH), EC 3.1.2.14
   water + Dodecanoyl-[acyl-carrier protein] <-> proton + acyl-carrier protein + dodecanoate  (cytoplasm)
   Genes: OLAH
   Evidence: PMID 9159116
   Note: NCD rxn is now charge balanced - NCD

496. fatty-acyl-ACP hydrolase (FA140ACPH), EC 3.1.2.14
   water + myristoyl-[acyl-carrier protein] <-> proton + acyl-carrier protein + myristate  (cytoplasm)
   Genes: OLAH
   Evidence: PMID 9159116
   Note: NCD rxn is now charge balanced - NCD

497. fatty-acyl-ACP hydrolase (FA141ACPH), EC 3.1.2.14
   water + trans-Tetradec-2-enoyl-[acp] <-> proton + acyl-carrier protein + myristoleic acid  (cytoplasm)
   Genes: OLAH
   Evidence: PMID 9159116

498. fatty-acyl-ACP hydrolase (FA160ACPH), EC 3.1.2.14
   water + palmitoyl-[acyl-carrier protein] <-> proton + acyl-carrier protein + palmitate  (cytoplasm)
   Genes: OLAH or FASN
   Evidence: PMID 9159116

499. fatty-acyl-ACP hydrolase (FA161ACPH), EC 3.1.2.14
   water + trans-Hexadec-2-enoyl-[acp] <-> proton + acyl-carrier protein + palmitoleate  (cytoplasm)
   Genes: OLAH
   Evidence: PMID 9159116

500. fatty-acyl-ACP hydrolase (FA180ACPH), EC 3.1.2.14
   water + Octadecanoyl-[acyl-carrier protein] <-> proton + acyl-carrier protein + stearate  (cytoplasm)
   Genes: OLAH
   Evidence: PMID 9159116

501. fatty-acyl-ACP hydrolase (FA181ACPH), EC 3.1.2.14
   water + cis-vaccenoyl-[acyl-carrier protein] <-> proton + acyl-carrier protein + oleate  (cytoplasm)
   Genes: OLAH
   Evidence: PMID 9159116

502. fatty-acyl-ACP hydrolase (FA1821ACPH), EC 3.1.2.14
   water + linoleic acid ACP (all cis) <-> proton + acyl-carrier protein + linoleate  (cytoplasm)
   Evidence: PMID 9159116

503. fatty-acyl-ACP hydrolase (FA1822ACPH), EC 3.1.2.14
   water + linoelaidic acid ACP (all trans) <-> proton + acyl-carrier protein + linoelaidic acid (all trans C18:2)  (cytoplasm)
   Evidence: PMID 9159116

504. fatty-acyl-ACP hydrolase (FA182ACPH), EC 3.1.2.14
   water + octadec-9-ynoyl-[acyl-carrier protein] <-> proton + acyl-carrier protein + octadecadienoate  (cytoplasm)
   Genes: OLAH
   Evidence: PMID 9159116

505. formyl coa hydrolase (FCOAH), EC 3.1.2.10
   water + formyl-CoA(4-) -> proton + coenzyme A(4-) + formate  (cytoplasm)
   Evidence: PMID 11341778, 11591435
   Note: Note - formcoa formula is uncharged - the correct is FACOAH2 w/ forcoa NJ

506. formate dehydrogenase (FDH), EC 1.2.1.2
   NAD(1-) + formate -> NADH(2-) + carbon dioxide  (cytoplasm)
   Genes: ALDH1L1

507. Lecithin-cholesterol acyltransferase (LCAT1e), EC 2.3.1.43
   cholesterol + phosphatidylcholine -> 1-lysophosphatidylcholine + cholesterol ester  (extracellular space)
   Genes: LCAT
   Evidence: PMID 11435418, 11966470

508. lipase, extracellular (LPS2e), EC 3.1.1.3
   water + diglyceride -> proton + monoglyceride + fatty acid anion  (extracellular space)
   Genes: LIPC
   Evidence: PMID 14630921
   Note: carbonyl and extra H accounted for in R group NJ

509. lipase, extracellular (LPS3e), EC 3.1.1.23
   water + monoglyceride -> proton + glycerol + fatty acid anion  (extracellular space)
   Genes: LIPC
   Evidence: PMID 14630921

510. (5-Glutamyl)-peptide:amino-acid 5-glutamyltransferase Arachidonic acid metabolism EC:2.3.2.2 (r0641)
   water + leukotriene C4(2-) <-> L-glutamate(1-) + leukotriene D4  (cytoplasm)
   Genes: GGT1 or GGT2P or GGT5 or GGT6 or GGT7 or GGTLC1 or GGTLC2 or GGTLC3
   Evidence: PMID 1968061

511. RE2624 (RE2624M), EC 5.1.99.4
   3alpha,7alpha,12alpha-trihydroxy-5beta-cholestan-26-oyl-CoA <-> (25R)-3alpha,7alpha,12alpha-trihydroxy-5beta-cholestan-26-oyl-CoA(4-) + 4 proton  (mitochondrion)
   Genes: AMACR
   Evidence: PMID 10709654, 11060344, 11864182

512. RE2624 (RE2624X), EC 5.1.99.4
   3alpha,7alpha,12alpha-trihydroxy-5beta-cholestan-26-oyl-CoA <-> (25R)-3alpha,7alpha,12alpha-trihydroxy-5beta-cholestan-26-oyl-CoA(4-) + 4 proton  (peroxisome)
   Genes: AMACR
   Evidence: PMID 10709654, 11060344, 11864182

513. RE2921 (RE2921M), EC 4.2.1.17
   water + trans,cis-dodeca-2,5-dienoyl-CoA <-> 3(S)-3-hydroxydodecen-(5Z)-oyl-CoA  (mitochondrion)
   Genes: ECHS1 or EHHADH or HADHA or HADHB
   Evidence: PMID 10407780, 7923814, 9568246, 9920399

514. RE2921 (RE2921X), EC 4.2.1.17
   water + trans,cis-dodeca-2,5-dienoyl-CoA <-> 3(S)-3-hydroxydodecen-(5Z)-oyl-CoA  (peroxisome)
   Genes: EHHADH
   Evidence: PMID 10407780, 7923814, 9568246, 9920399

515. RE2910 (RE2910X), EC 1.1.1.35
   NAD(1-) + 3(S)-3-hydroxydodecen-(5Z)-oyl-CoA <-> proton + NADH(2-) + 3-oxolaur-cis-5-enoyl-CoA  (peroxisome)
   Genes: EHHADH or HSD17B4
   Evidence: PMID 11427448

516. RE0512 (RE0512X), EC 1.1.1.35
   NAD(1-) + (3S)-3-hydroxylinoleoyl-CoA <-> proton + NADH(2-) + 3-oxolinoleoyl-CoA  (peroxisome)
   Genes: EHHADH or HSD17B4
   Evidence: PMID 7846063

517. RE1531 (RE1531X), EC 2.3.1.16
   coenzyme A(4-) + 3-oxolinoleoyl-CoA <-> acetyl-CoA(4-) + cis,cis-palmito-7,10-dienoyl-CoA  (peroxisome)
   Genes: ACAA1
   Evidence: PMID 10407780, 7923814, 9568246, 9920399

518. RE1517 (RE1517X), EC 1.3.99.13
   FAD + cis,cis-palmito-7,10-dienoyl-CoA <-> FADH2(2-) + trans,cis,cis-2,7,10-hexadecatrienoyl-CoA  (peroxisome)
   Evidence: PMID 10407780, 11356167, 8973539

519. RE1522 (RE1522X), EC 4.2.1.17
   water + trans,cis,cis-2,7,10-hexadecatrienoyl-CoA <-> (3S)-3-hydroxy-cis,cis-palmito-7,10-dienoyl-CoA  (peroxisome)
   Genes: EHHADH
   Evidence: PMID 10407780, 7775433, 7923814, 9568246, 9920399

520. RE1525 (RE1525X), EC 1.1.1.35
   NAD(1-) + (3S)-3-hydroxy-cis,cis-palmito-7,10-dienoyl-CoA <-> proton + NADH(2-) + 3-oxo-cis,cis-7,10-hexadecadienoyl-CoA  (peroxisome)
   Genes: EHHADH or HSD17B4
   Evidence: PMID 10407780, 7775433

521. RE1532 (RE1532X), EC 2.3.1.16
   coenzyme A(4-) + 3-oxo-cis,cis-7,10-hexadecadienoyl-CoA <-> acetyl-CoA(4-) + cis,cis-myristo-5,8-dienoyl-CoA  (peroxisome)
   Genes: ACAA1
   Evidence: PMID 10407780, 7775433, 7923814, 9568246, 9920399

522. RE1518 (RE1518X), EC 1.3.99.13
   FAD + cis,cis-myristo-5,8-dienoyl-CoA <-> FADH2(2-) + trans-2-cis,cis-5,8-tetradecatrienoyl-CoA  (peroxisome)
   Evidence: PMID 10407780, 11356167, 8973539

523. RE1521 (RE1521X), EC 4.2.1.17
   water + trans-2-cis,cis-5,8-tetradecatrienoyl-CoA <-> 3(S)-hydroxy-5Z,8Z-tetradecadienoyl-CoA  (peroxisome)
   Genes: EHHADH
   Evidence: PMID 10407780, 7923814, 9568246, 9920399

524. RE1526 (RE1526X), EC 1.1.1.35
   NAD(1-) + 3(S)-hydroxy-5Z,8Z-tetradecadienoyl-CoA <-> proton + NADH(2-) + 3-oxo-cis,cis-5,8-tetradecadienoyl-CoA  (peroxisome)
   Genes: EHHADH or HSD17B4
   Evidence: PMID 11451959

525. RE1533 (RE1533X), EC 2.3.1.16
   coenzyme A(4-) + 3-oxo-cis,cis-5,8-tetradecadienoyl-CoA + 4 proton <-> acetyl-CoA(4-) + (3Z,6Z)-dodecadienoyl-CoA  (peroxisome)
   Genes: ACAA1
   Evidence: PMID 10407780, 7923814, 9568246, 9920399

526. RE1573 (RE1573X), EC 5.3.3.8
   (3Z,6Z)-dodecadienoyl-CoA <-> (2-trans,6-cis)-dodeca-2,6-dienoyl-CoA  (peroxisome)
   Genes: ECI2 or HSD17B4
   Evidence: PMID 10407780

527. RE1520 (RE1520X), EC 4.2.1.17
   water + (2-trans,6-cis)-dodeca-2,6-dienoyl-CoA <-> (3S)-3-hydroxydodec-cis-6-enoyl-CoA + 4 proton  (peroxisome)
   Genes: EHHADH
   Evidence: PMID 10407780, 7923814, 9568246, 9920399

528. RE1527 (RE1527X)
   NAD(1-) + (3S)-3-hydroxydodec-cis-6-enoyl-CoA <-> proton + NADH(2-) + 3-oxolaur-6-cis-enoyl-CoA  (peroxisome)
   Genes: EHHADH or HSD17B4

529. RE1534 (RE1534X), EC 2.3.1.16
   coenzyme A(4-) + 3-oxolaur-6-cis-enoyl-CoA + 4 proton <-> acetyl-CoA(4-) + cis-dec-4-enoyl-CoA  (peroxisome)
   Genes: ACAA1
   Evidence: PMID 10407780, 7923814, 9568246, 9920399

530. carnitine O-acetyltransferase, reverse direction, peroxisomal (CSNATp), EC 2.3.1.7
   acetyl-CoA(4-) + (R)-carnitine <-> coenzyme A(4-) + O-acetyl-L-carnitine  (peroxisome)
   Genes: CRAT
   Evidence: PMID 7829107

531. acetyl-CoA C-acetyltransferase (octanoyl-CoA), peroxisomal (ACACT4p), EC 2.3.1.16
   coenzyme A(4-) + 3-oxodecanoyl-CoA -> acetyl-CoA(4-) + octanoyl-CoA(4-)  (peroxisome)
   Genes: ACAA1
   Evidence: PMID 1679347

532. RE2916 (RE2916X), EC 2.3.1.16
   coenzyme A(4-) + 3-oxopalmitoleoyl-CoA <-> acetyl-CoA(4-) + cis-myrist-7-enoyl-CoA  (peroxisome)
   Genes: ACAA1
   Evidence: PMID 7923814, 9568246, 9920399

533. RE2914 (RE2914X), EC 1.3.99.3
   FAD + cis-myrist-7-enoyl-CoA <-> FADH2(2-) + trans,cis-myristo-2,7-dienoyl-CoA  (peroxisome)
   Genes: ACOX1 or ACOX3
   Evidence: PMID 1047780, 11135616, 8973539

534. RE2920 (RE2920X), EC 4.2.1.17
   water + trans,cis-myristo-2,7-dienoyl-CoA <-> cis-(3S)-hydroxytetradec-7-enoyl-CoA  (peroxisome)
   Genes: EHHADH
   Evidence: PMID 10407780, 7923814, 9568246, 9920399